Organism: Homo sapiens
Source: DIANA-TarBase

Experimentally supported targets (31):
- DNAL1 (dynein axonemal light chain 1)
- ABL1 (ABL proto-oncogene 1, non-receptor tyrosine kinase)
- MYO5B (myosin VB)
- H1-4 (H1.4 linker histone, cluster member)
- ZNF362 (zinc finger protein 362)
- TNS1 (tensin 1)
- CCDC50 (coiled-coil domain containing 50)
- PTPN14 (protein tyrosine phosphatase non-receptor type 14)
- ERP29 (endoplasmic reticulum protein 29)
- MT1E (metallothionein 1E)
- CCNT1 (cyclin T1)
- ZFAND5 (zinc finger AN1-type containing 5)
- TRAF5 (TNF receptor associated factor 5)
- PHF3 (PHD finger protein 3)
- TNPO2 (transportin 2)
- SPAG9 (sperm associated antigen 9)
- KMT2C (lysine methyltransferase 2C)
- PDPR (pyruvate dehydrogenase phosphatase regulatory subunit)
- TNRC6A (trinucleotide repeat containing adaptor 6A)
- H3C15 (H3 clustered histone 15)
- SERAC1 (serine active site containing 1)
- SCAF1 (SR-related CTD associated factor 1)
- SMIM14 (small integral membrane protein 14)
- FHIP2A (FHF complex subunit HOOK interacting protein 2A)
- ANKRD28 (ankyrin repeat domain 28)
- DMWD (DM1 locus, WD repeat containing)
- EFR3A (EFR3 homolog A)
- HADHB (hydroxyacyl-CoA dehydrogenase trifunctional multienzyme complex subunit beta)
- H3C2 (H3 clustered histone 2)
- MBNL1 (muscleblind like splicing regulator 1)
- EAF1 (ELL associated factor 1)

microRNA: hsa-miR-652-3p
